A biochemical reaction

## Equation
Coniferyl alcohol + NADP+ <=> Coniferyl aldehyde + NADPH + H+

## Compounds
NADPH (C00005, C21H30N7O17P3)
NADP+ (C00006, C21H29N7O17P3)
H+ (C00080, H)
Coniferyl alcohol (C00590, C10H12O3)
Coniferyl aldehyde (C02666, C10H10O3)

## Substrate-product pairs
NADPH / NADP+ (RC00001)
Coniferyl alcohol / Coniferyl aldehyde (RC00649)

## Pathways
Phenylpropanoid biosynthesis (map00940)
Metabolic pathways (map01100)
Biosynthesis of secondary metabolites (map01110)

## Modules
Monolignol biosynthesis, phenylalanine/tyrosine => monolignol (M00039)

Name of this reaction: coniferyl alcohol:NADP+ oxidoreductase
KEGG reaction R02593

## Enzymes
coniferyl-alcohol dehydrogenase (EC 1.1.1.194)
cinnamyl-alcohol dehydrogenase (EC 1.1.1.195)

## Orthologs
cinnamyl-alcohol dehydrogenase (CAD, K00083): Arabidopsis CAD1, CAD2, CAD3, ATCAD4, CAD5, CAD6, ELI3-1, ELI3-2, CAD9
cinnamyl-alcohol dehydrogenase (K22395): Arabidopsis AT1G30760, MEE23

## Cross-references
RHEA: 22447
